MSS2 (SGD:S000002265)
GO-CAM causal activity model. Organism: Saccharomyces cerevisiae S288C.

Annotated activities:
- MSS2 has no recorded molecular function [no data found: GO_REF:0000015]
- MSS2 acts in protein insertion into mitochondrial inner membrane from matrix [genetic interaction: PMID 11950926]
Other statements:
- MSS2 (located in mitochondrial matrix) [direct assay: PMID 11604502]